Sar1a (MGI:MGI:98230)
GO-CAM causal activity model. Organism: Mus musculus.

Annotated activities:
- Sar1a acts causally upstream of or within negative regulation of cargo loading into COPII-coated vesicle [direct assay: PMID 23580231]
- Sar1a acts causally upstream of or within regulation of cargo loading into COPII-coated vesicle [mutant phenotype: PMID 19966784]
- Sar1a acts causally upstream of or within vesicle-mediated transport [direct assay: PMID 14728599]
Other statements:
- Sar1a (located in Golgi apparatus) [direct assay: PMID 20086016]
- Sar1a (located in endoplasmic reticulum) [direct assay: PMID 14728599]
- Sar1a (located in sarcoplasmic reticulum) [direct assay: PMID 14728599]